Kdo transfer to lipid IVA (E. coli) (MetaCyc pathway; reactions matched in BKMS-react)

- lipid IVA 3-deoxy-D-manno-octulosonic acid transferase (EC 2.4.99.12) [Escherichia coli K-12 waaA; Arabidopsis thaliana KDTA]; (Kdo)-lipid IVA 3-deoxy-D-manno-octulosonic acid transferase (EC 2.4.99.13) [Escherichia coli K-12 waaA; Arabidopsis thaliana KDTA]: lipid IVA + CMP-beta-Kdo = alpha-Kdo-(2->6)-lipid IVA + CMP
   note: natural substrates
   ids: KEGG R04658; MetaCyc KDOTRANS-RXN,RXN-22486; BRENDA BR49179,BS402335,BS423803
- (Kdo)-lipid IVA 3-deoxy-D-manno-octulosonic acid transferase (EC 2.4.99.13) [Escherichia coli K-12 waaA; Arabidopsis thaliana KDTA]: CMP-3-deoxy-beta-D-manno-oct-2-ulopyranosylonate + 3-deoxy-beta-D-manno-oct-2-ulopyranosylonyl-(2->6)-2-deoxy-2-([(3R)-3-hydroxyacyl]amino)-3-O-[(3R)-3-hydroxyacyl]-4-O-phospho-beta-D-glucopyranosyl-(1->6)-2-deoxy-3-O-[(3R)-3-hydroxyacyl]-2-([(3R)-3-hydroxyacyl]amino)-1-O-phospho-alpha-D-glucopyranose = CMP + 3-deoxy-beta-D-manno-oct-2-ulopyranosylonyl-(2->4)-3-deoxy-beta-D-manno-oct-2-ulopyranosylonyl-(2->6)-2-deoxy-2-([(3R)-3-hydroxyacyl]amino)-3-O-[(3R)-3-hydroxyacyl]-4-O-phospho-beta-D-glucopyranosyl-(1->6)-2-deoxy-3-O-[(3R)-3-hydroxyacyl]-2-([(3R)-3-hydroxyacyl]amino)-1-O-phospho-alpha-D-glucopyranose
   note: natural substrates
   ids: KEGG R05074,R06285; MetaCyc KDOTRANS2-RXN,RXN-22487; BRENDA BR49180,BS422764
Gene names in square brackets are Swiss-Prot proteins with that EC number.